Pathway: L-histidine biosynthesis
Organism: Macrococcoides caseolyticum (strain JCSC5402) (Macrococcus caseolyticus)

Class: Amino-acid biosynthesis

Sub-pathway: L-histidine from 5-phospho-alpha-D-ribose 1-diphosphate
Step 7 of 9: Histidinol-phosphate aminotransferase, gene hisC (MCCL_0475), UniProt B9EAC1, EC 2.6.1.9
  L-histidinol phosphate + 2-oxoglutarate = 3-(imidazol-4-yl)-2-oxopropyl phosphate + L-glutamate [RHEA:23744]
  Cofactors: pyridoxal 5'-phosphate
  Evidence for the pathway: by sequence model
